Pathway figure: Autophagy pathway in mammalian cells: initiation of autophagy is dependent on 6 protein complexes: ULK1 complex, class III-PI3K (phosphoinositide 3-kinase) complex, ATG9 complex, ATG2-ATG18 complex, ATG8/LC3 complex, and ATG12 conjugation complex
Paper: Autophagy Paradox of Cancer: Role, Regulation, and Duality. Amit Kumar Verma, et al. Oxid Med Cell Longev. 2021;2021:8832541. PMC7892237, F2
Text mining of the figure suggests these Mus musculus genes: Atg12, tor, Comp
